T cell differentiation
Adoptive immunotherapy for cancer: harnessing the T cell response. Nicholas P. Restifo, et al. Nat Rev Immunol. 2012 Mar 22;12(4):269-281. PMC6292222, F3

T cells experience progressive changes in their phenotypes following antigenic stimulation. Depending on the strength and duration of the signals that they encounter during activation, they are launched on a pathway of proliferation and differentiation. T cells must be able to fully differentiate if they are to have antitumour efficacy. However, experimental evidence indicates that for adoptive transfer, T cell differentiation is inversely correlated with antitumour efficacy. The process of T cell differentiation results in the loss of proliferative and self-renewal capacity. For CD8+ T cells, T memory stem (TSCM) cells are more effective against tumours than central memory T (TCM) cells, which are more effective than effector memory T (TEM) cells. APC, antigen-presenting cell; CCR7, CC-chemokine receptor 7; IL-2Rβ, IL-2 receptor β-chain; TCR, T cell receptor. Figure is modified, with permission, from REF. © (2011) Macmillan Publishers Ltd. All rights reserved.

Automatic matches of the figure's words to Homo sapiens gene names (unchecked): APC, IL2RB, CCR7
